A model to illustrate the intracellular trafficking of IFITM3 and its antiviral action
Identification of an endocytic signal essential for the antiviral action of IFITM3. Rui Jia, et al. Cell Microbiol. ;16(7):1080-1093. PMC4065222, F7

A model to illustrate the intracellular trafficking of IFITM3 and its antiviral action. Following its synthesis at the ER, IFITM3 traffics to the plasma membrane where its 20-YEML-23 motif interacts with the μ2 subunit of AP-2 complex and undergoes clathrin-dependent endocytosis. Ubiquitination of K24 is shown. C71/72/105 are palmitoylated. This trafficking mechanism positions IFITM3 on the endocytic pathway that many viruses utilize for cell entry. Examples of these viruses are VSV, IAV and EBOV. MLV is a pH-independent virus. VSV, vesicular stomatitis virus; IAV, influenza A virus; EBOV, Ebola virus; MLV, murine leukemia virus. This model is partially adapted from those published in (, Diamond et al., 2013, ).

Possible Homo sapiens genes, matched automatically to the figure's text: CACNA1E, IFITM3, CLTC, UTS2, CLTA, CLTB
